Ortholog: Drexlerviridae ATP-dependent helicase
KEGG ortholog K26872

[Functional classification]
* KEGG Orthology (KO) > Not Included in Pathway or Brite > Unclassified: genetic information processing > Viral proteins
